Ribokinase (RBKS, UniProt E1BJH7)

Organism: not recorded
EC: 2.7.1.15

Function:
Catalyzes the phosphorylation of ribose at O-5 in a reaction requiring ATP and magnesium. The resulting D-ribose-5-phosphate can then be used either for sythesis of nucleotides, histidine, and tryptophan, or as a component of the pentose phosphate pathway.

Reactions catalysed:
D-Ribose + Adenosine triphosphate => D-Ribose 5-phosphate + Adenosine diphosphate
Deoxyribose 1-phosphate + Adenosine triphosphate <=> Deoxyribose 5-phosphate + Adenosine diphosphate